Regulon: MtlR regulon
Organism: Anoxybacillus flavithermus WK1
Source: RegPrecise 3
Regulator type: Transcription factor
Regulation mode: activator
Size: 3 genes in 2 operons
Method: comparative genomics reconstruction; positions are relative to the first gene's start codon
Biological process: Mannitol utilization
Effector: MtlA, mannitol-specific enzyme IICB PTS component; HPr, phosphocarrier protein
Regulator family: BglG
Regulator locus tag: Aflv_1564
Regulog: MtlR - Bacillales

Regulated operons:
Operon mtlD
  Site: TTATCAAT-(6)-AGTGCCGA at -208 (score 6.7)
  mtlD (Aflv_1562): Mannitol-1-phosphate 5-dehydrogenase (EC 1.1.1.17)
Operon mtlR-mtlF
  Site: ATGTCAAC-(6)-AATGACGA at -138 (score 7.7)
  mtlR (Aflv_1564): Transcriptional activator of mannitol metabolism, BglG family
  mtlF (Aflv_1563): PTS system, mannitol-specific IIA component (EC 2.7.1.69)
